STXBP1
Type: protein
Organism: Homo sapiens
Identifier: P61764
Protein name: Syntaxin-binding protein 1

Targets:
STXBP1 up-regulates the activity of NRXN1 by binding. PMID 11036064
STXBP1 up-regulates the activity of STX1A by binding. PMID 9395480
STXBP1 up-regulates the activity of SNARE_complex (complex) by transcriptional regulation. PMID 30267828